Caption: Signaling pathway-target network. Blue diamond stands for signaling pathway. Green circles stand for Resveratrol-OA targets.
Paper: Exploring the Mechanism of Resveratrol in Reducing the Soft Tissue Damage of Osteoarthritis Based on Network Pharmacology and Experimental Pharmacology. Zhiyong Long, et al. Evid Based Complement Alternat Med. 2021;2021:9931957. PMC8505078, F5
Pathway figure: Exploring the Mechanism of Resveratrol in Reducing the Soft Tissue Damage of Osteoarthritis Based on Network Pharmacology and Experimental Pharmacology
